Organism: Homo sapiens

Regulation collected from pathway and interaction resources:
- Signalling regulators without a cited paper, each activates [this gene product]: FOXO1 [Wang]
- Binding partners, no direction known: CHD3 [HPRD, SPIKE; PMID 16169070]; FBP1 [HINT, HuRI, IntAct; PMID 25910212, 33961781, 25416956, 28514442, 31515488, 32296183]; [this gene product] [HINT, HuRI, IntAct; PMID 22120740, 27050133, 25416956, 31515488, 32296183]

Intercellular roles and location: intracellular

Target: FBP2
Identifier: O00757
Protein name: Fructose-1,6-bisphosphatase isozyme 2